Reaction: dihydromonacolin L carboxylate (MNXM145633) + lovastatin nonaketide synthase (MNXM148329) = Dihydromonacolin L-[acyl-carrier protein] (MNXM148223) + H2O (WATER)
Not balanced or not checked.
Compounds:
- dihydromonacolin L carboxylate (MNXM145633; chebi:79031), C19H31O4, charge -1, SMILES C[C@@H]1CC[C@@H]2[C@@H](CC[C@@H](O)C[C@@H](O)CC(=O)[O-])[C@@H](C)C=C[C@H]2C1
- lovastatin nonaketide synthase (MNXM148329; metacycM:Lovastatin-nonaketide-synthase), H4S*, charge 0, SMILES [H]S[*]([H])([H])[H]
- Dihydromonacolin L-[acyl-carrier protein] (MNXM148223; keggC:C21108), C19H31O3S*, charge 0, SMILES [*]SC(=O)C[C@H](O)C[C@H](O)CC[C@@H]1[C@H]2CC[C@@H](C)C[C@@H]2C=C[C@@H]1C
- H2O (WATER; mnx:WATER), H2O, charge 0, SMILES [H]O[H]

The same reaction in each source database:
- MetaCyc: dihydromonacolin L-[lovastatin nonaketide synthase] + H2O => lovastatin nonaketide synthase + dihydromonacolin L acid + H+

Names: dihydromonacolin L-[lovastatin nonaketide synthase] thioesterase
EC numbers: 3.1.2.31 (dihydromonacolin L-[lovastatin nonaketide synthase] thioesterase)
Source identifiers: MetaCyc RXN-15690
MetaNetX MNXR119549
